Pathway figure: Schematic illustration of approaches adopted for discovery of HIF-1A inhibitors and investigation of their underlying inhibitory mechanisms of action (MOAs)
Paper: HIF-1α pathway: role, regulation and intervention for cancer therapy. Georgina N. Masoud, et al. Acta Pharm Sin B. 2015 Sep;5(5):378-389. PMC4629436, F4

Caption: Schematic illustration of approaches adopted for discovery of HIF-1α inhibitors and investigation of their underlying inhibitory mechanisms of action (MOAs).
